Reaction: (2R)-2-hydroperoxydodecanoate = dodecanoate + O2
Mass and charge balanced.
Compounds:
- (2R)-2-hydroperoxydodecanoate (MNXM1114788; chebi:149611), C12H23O4, charge -1, SMILES CCCCCCCCCC[C@@H](OO)C(=O)[O-]
- dodecanoate (MNXM402; chebi:18262), C12H23O2, charge -1, SMILES CCCCCCCCCCCC(=O)[O-]
- O2 (MNXM735438; chebi:15379), O2, charge 0, SMILES O=O

The same reaction in each source database:
- Rhea: dodecanoate + O2 = (2R)-2-hydroperoxydodecanoate

Names: fatty acid alpha-dioxygenase
EC numbers: 1.13.11.92 (fatty acid alpha-dioxygenase)
Source identifiers: Rhea 63852
MetaNetX MNXR200808
